Automatic matches of the figure's words to Homo sapiens gene names (unchecked): LRP1, MMP9, MMP2

Caption: Possible mechanisms underlying how YAP regulated LRP1 by promoting proliferation and metastasis of melanoma cells and also reducing apoptosis. These pathways are involved in several processes of tumorigenesis and progression. Yes-associated Protein (YAP) can stimulate the expression of Low-density lipoprotein receptor-related protein 1(LRP1) via binding to the LRP1-promoter.LRP1 can activates the mitogen-activated protein kinase signaling pathway (MAPK), which can increase the transcriptional levels of matrix metalloproteinase (MMP)2 and MMP9. MMP2/9 can drive cancer cell proliferation and invasion.LRP1 activates the serine/threonine protein kinase (AKT) signaling pathway and insulin receptor (IR), which inhibits cancer cell apoptosis.
Paper: Yes-Associated Protein (YAP) Promotes Tumorigenesis in Melanoma Cells Through Stimulation of Low-Density Lipoprotein Receptor-Related Protein 1 (LRP1). Huizi Xiong, et al. Sci Rep. 2017;7:15528. PMC5686191, F8
Pathway figure: Possible mechanisms underlying how YAP regulated LRP1 by promoting proliferation and metastasis of melanoma cells and also reducing apoptosis
